(2R)-sulfolactate sulfo-lyase subunit beta
KEGG ortholog K16846
Symbol: suyB
EC: 4.4.1.24

## Reactions catalysed
* (2R)-3-Sulfolactate <=> Pyruvate + HSO3- (R07633)

## Pathways
* Cysteine and methionine metabolism (map00270)
* Sulfoquinovose metabolism (map00566)
* Metabolic pathways (map01100)

## Functional classification
* Enzymes > 4. Lyases > 4.4  Carbon-sulfur lyases > 4.4.1  Carbon-sulfur lyases (only sub-subclass identified to date) > 4.4.1.24  (2R)-sulfolactate sulfo-lyase

## Cross-references
* COG: COG2721
* GO: 0034010

## References
* Denger K and Cook AM. Racemase activity effected by two dehydrogenases in sulfolactate degradation by Chromohalobacter salexigens: purification of (S)-sulfolactate dehydrogenase. Microbiology 156:967-74 (2010) doi:10.1099/mic.0.034736-0
